Reaction: L-Glutamate + GTP + Coenzyme F420-1 <-> Phosphate + GDP + Coenzyme gamma-F420-2 (SABIO-RK)

Methanocaldococcus jannaschii: coenzyme F420-1:gamma-L-glutamate ligase (EC 6.3.2.34), cofE (Q58178). Source: CofE catalyzes the addition of two glutamates to F420-0 in F420 coenzyme biosynthesis in Methanococcus jannaschii (PMID 12911320).
  L-Glutamate + GTP + Coenzyme F420-1 => Coenzyme gamma-F420-2 + GDP + Phosphate; rate law Michaelis-Menten; recombinant; pH 8.5, 50 °C; Km(Coenzyme F420-1) 2.1e-07 ± 5e-08 M, concentration(unknown compound) 0.01 to 0.04 mg/ml, concentration(L-Glutamate) 0.01 M, Vmax 1.6e-08 ± 1.167e-09 mol s^-1 g^-1, concentration(GTP) 0.005 M